A KEGG ortholog group

## Pathways
Virion - Herpesvirus (map03266)
Alzheimer disease (map05010)

## Functional classification
KEGG Orthology (KO) > Brite Hierarchies > Protein families: metabolism > Peptidases and inhibitors
Enzymes > 3. Hydrolases > 3.4  Acting on peptide bonds (peptidases) > 3.4.24  Metalloendopeptidases > 3.4.24.56  this ortholog
Peptidases and inhibitors > Metallo peptidases > Family M16: pitrilysin family

This ortholog is insulysin.
KEGG ortholog K01408
Symbol: IDE, ide
EC: 3.4.24.56

## Genes in model organisms
Homo sapiens (human): IDE
Mus musculus (house mouse): Ide
Drosophila melanogaster (fruit fly): Ide
Caenorhabditis elegans (nematode): C02G6.2, F44E7.4, Y70C5C.1
Saccharomyces cerevisiae (budding yeast): STE23
Arabidopsis thaliana (thale cress): AT2G41790, AT3G57470
Rattus norvegicus (rat): Ide
Danio rerio (zebrafish): ide
Schizosaccharomyces pombe (fission yeast): iph1
Oryza sativa japonica (Japanese rice): 4326432, 4343659, 4343660, 9266542

## References
Kuo WL et al. Cloning and expression of the cDNA for a Drosophila insulin-degrading enzyme. Mol Endocrinol 4:1580-91 (1990) PMID:2126597
Affholter JA et al. Insulin-degrading enzyme: stable expression of the human complementary DNA, characterization of its protein product, and chromosomal mapping of the human and mouse genes. Mol Endocrinol 4:1125-35 (1990) PMID:2293021
Im H et al. Structure of substrate-free human insulin-degrading enzyme (IDE) and biophysical analysis of ATP-induced conformational switch of IDE. J Biol Chem 282:25453-63 (2007) doi:10.1074/jbc.M701590200
